Caption: FHB-resistant signaling pathways in fungus–plant interactions. There are three resistant pathways: first, the detoxification pathway, in which the members of (UDP)-glucose transferase TaUGT1~6 can enhance plant tolerance to FHB by converting the fungal mycotoxin DON to the less toxic DON-3-O-glucoside, D3G (❶). In addition, another gene, Fhb7, encoding a glutathione S-transferase (GST), from a distant variety of wheat, Elytrigia elongata, confers broad resistance and tolerance to Fusarium species by detoxifying trichothecenes, such as NIV, through conjugating GSH to the epoxy group of NIV. Second are CERK1-mediated metabolic pathways to thicken the plant walls. It is well known that the first layer of innate immunity in plants is initiated by the surface-localized pattern recognition receptors (PRRs), in which the leading role is played by chitin elicitor receptor kinase 1 (CERK1), which mainly participates in chitin-induced immunity []. Meanwhile, chitin is a typical component of the fungal cell wall and can trigger the plant innate immune response by activating PAMPs (pathogen-associated molecular patterns). Here, a transcription factor, HvWRKY23, can be induced by HvCERK1 with some unclear methods upon infection with Fg. HvWRKY23 subsequently regulates downstream genes, such as HvPAL2, HvCHS1, HvHCT, HvLAC15, and HvUDPGT, to biosynthesize HCAAs, flavonoid glycosides, lignin, and so on, which reinforces the cell walls to contain the spread of Fg in plant cells. Similarly, TaWRKY70 was also identified as having a potential role against Fg in the early stages of defense through physically interacing with and activating the downstream genes TaACT, TaDGK, and TaGLI, among which TaACT is the rate-limiting enzyme in the biosynthesis of HCAAs and TaDGK and TaGLI are the crucial enzymes in the biosynthesis of PAs (phosphatidic acids) in plants []. Moreover, HCAAs and PAs have functions during fungus–plant interactions; PAs contribute to the plant defense response through translocation and catabolism in the apoplast, leading to the production of H2O2, which has several roles, such as directly eliminating pathogens and assisting in cell wall strengthening; HCAAs were identified as biomarkers during fungus–plant interactions and support a functional role in plant defense []. What is more, a guanidine cinnamyl transferase gene, TaACT, was confirmed as having a role involved in FHB response in plants []; another potential downstream gene, TaLAC4, encoding a wheat laccase, was also reported to restrain FHB infestation by promoting the synthesis of lignin in the secondary cell wall of plants in order to thicken the cell wall []. Therefore, this indicated that a signaling pathway of WRKY-mediated RRI metabolite accumulation in cells perhaps plays an important role in the plant response to FHB stress (❷). The second is an energy-related metabolic pathway. It is known that many pathogens have acquired the ability to inject virulence effector proteins into host cells to achieve more effective infection. As shown in ❸, FHB-causing fungi secrete a virulence effector protein, Osp24 (an orphan protein), which promotes mycelium growth and toxin accumulation in plant cells. At the same time, Osp24 can combine with TaSnRK1α, a FHB-resistant protein, resulting in TaSnRK1α being ubiquitinated and degraded. There is always an arms race between the pathogen and its host. For plants, the second layer of immune recognition is intracellular immune receptor forms, and the intracellular immune receptors are most often the nucleotide-binding proteins, which can recognize those effectors and elicit a second layer of defense. From this, it is not difficult to speculate that the N-acetylcysteine-like transcription factors, TaNACs (TaNACL-D1/TaNAC032), as the intracellular immune receptors, perhaps can recognize Osp24 or its analogs, and then are activated by them. Subsequently, the activated TaNACs regulate the expresion of the downstream gene TaFROG, which encodes a wheat orphan protein (an analog of Osp24). Thus, TaFROG can compete against Osp24 to combine with TaSnRK1α, preventing TaSnRK1α from being ubiquitinated and increasing plant resistance to FHB. However, the resistance mechanism of TaSnRK1α to FHB in plants still remains unclear. In addition, Han et al. found that SnRK1 interacts with and phosphorylates WRKY3 repressor in barley, leading to the degradation of WRKY3 and enhanced barley immunity []. Consequently, there may be molecular crosstalk between pathway ❷ and ❸ mediated by phosphorylation. PLD: phenylpropanoid; HCAAs: hydroxycinnamic acid amides; PAs: phosphatidic acids; TaACT: agmatinecoumaroyl transferase; TaDGK: diacylglycerol kinase; TaGLI: glycerol kinase.
Paper: Arms Race between the Host and Pathogen Associated with Fusarium Head Blight of Wheat. Chunhong Hu, et al. Cells. 2022 Aug;11(15):2275. PMC9332245, F3
Pathway figure: Arms Race between the Host and Pathogen Associated with Fusarium Head Blight of Wheat
